Metformin Promotes Differentiation and Attenuates H2O2-Induced Oxidative Damage of Osteoblasts via the PI3K/AKT/Nrf2/HO-1 Pathway
Metformin Promotes Differentiation and Attenuates H2O2-Induced Oxidative Damage of Osteoblasts via the PI3K/AKT/Nrf2/HO-1 Pathway. Keda Yang, et al. Front Pharmacol. 2022;13:829830. PMC8978328, F5

The summarized figure of signaling pathway.

Candidate Homo sapiens genes, from OCR of the figure and alias matching: PIK3CA, PIK3CB, PIK3CD, PIK3CG, PIK3R3, PIK3R4, PIK3R5, PIK3R6, PIK3R1, PIK3R2, AKT1, AKT2, AKT3, GABPA, NFE2L2, HMOX1, COL6A1, COL6A2, COL6A3, COL6A5, COL6A6, COL7A1, COL8A1, COL8A2, COL9A1, COL9A2, COL9A3, COL10A1, COL11A1, COL11A2, COL12A1, COL13A1, COL14A1, COL15A1, COL16A1, COL17A1, COL18A1, COL19A1, COL20A1, COL21A1, COL22A1, COL23A1, COL24A1, COL25A1, COL26A1, COL27A1, COL28A1, COL1A1, COL1A2, COL4A1, COL4A2, COL4A3, COL4A4, COL4A5, COL4A6, COL5A1, COL5A2, COL5A3, RUNX2, BGLAP
